5-Formimino-tetrahydro-folic acid + L-Glutamic acid = L-Tetrahydro-folic acid + N-Formimino-L-glutamic acid ( Histidine degradation )
Source: INOH, through Pathway Commons. Organism: Homo sapiens.
Genes (1): FTCD
Small molecules (5): 5-Formimino-tetrahydro-folic acid; L-Tetrahydro-folic acid; L-glutamic acid; N-Formimino-L-glutamate; N-Formimino-L-glutamic acid
Pathway Commons derived these pairs by rule from the database's reactions. Any PMIDs belong to those reactions, and may not test the pair. Where INOH names a whole class, such as kinases, every member is listed, tested or not.

Relations between its molecules:
- Each of L-Tetrahydro-folic acid, 5-Formimino-tetrahydro-folic acid, N-Formimino-L-glutamic acid, N-Formimino-L-glutamate, L-glutamic acid is consumed under control of FTCD.
- Each of L-Tetrahydro-folic acid, N-Formimino-L-glutamic acid, N-Formimino-L-glutamate is used to produce 5-Formimino-tetrahydro-folic acid, L-glutamic acid.
- Each of 5-Formimino-tetrahydro-folic acid, L-glutamic acid is used to produce L-Tetrahydro-folic acid, N-Formimino-L-glutamate, N-Formimino-L-glutamic acid.
- FTCD controls production of 5-Formimino-tetrahydro-folic acid, L-Tetrahydro-folic acid, L-glutamic acid, N-Formimino-L-glutamate, N-Formimino-L-glutamic acid.
- L-Tetrahydro-folic acid reacts with N-Formimino-L-glutamate, N-Formimino-L-glutamic acid.
- 5-Formimino-tetrahydro-folic acid reacts with L-glutamic acid.
- N-Formimino-L-glutamic acid reacts with L-Tetrahydro-folic acid.
- L-Tetrahydro-folic acid reacts with N-Formimino-L-glutamate.